H2O2/DEM-Promoted Maft Promoter Demethylation Drives Nrf2/ARE Activation in Zebrafish
H2O2/DEM-Promoted Maft Promoter Demethylation Drives Nrf2/ARE Activation in Zebrafish. Ce Chen, et al. Life (Basel). 2022 Sep;12(9):1436. PMC9503143, SF1

Mechanism of H2O2/DEM-induced activation of Nrf2/ARE signaling pathway.

Text mining of the figure suggests these Homo sapiens genes: KEAP1, SOD1, GSTP1, SOD2, NQO1
